Glycerol Metabolism (SMP0000931, PW000914)

Organism: Escherichia coli
Category: Metabolite Pathway / Metabolic

Description
Glycerol metabolism starts with glycerol is introduced into the cytoplasm through a glycerol channel GlpF Glycerol is then phosphorylated through an ATP mediated glycerol kinase resulting in a Glycerol 3-phosphate. This compound can also be obtained through a glycerophosphodiester reacting with water through a glycerophosphoryl diester phosphodiesterase or it can also be introduced into the cytoplasm through a glycerol-3-phosphate:phosphate antiporter. Glycerol 3-phosphate is then metabolized into a dihydroxyacetone phosphate in both aerobic or anaerobic conditions. In anaerobic conditions the metabolism is done through the reaction of glycerol 3-phosphate with a menaquinone mediated by a glycerol-3-phosphate dehydrogenase protein complex. In aerobic conditions, the metabolism is done through the reaction of glycerol 3-phosphate with ubiquinone mediated by a glycerol-3-phosphate dehydrogenase [NAD(P]+]. Dihydroxyacetone phosphate is then introduced into the fructose metabolism by turning a dihydroxyacetone into an isomer through a triosephosphate isomerase resulting in a D-glyceraldehyde 3-phosphate which in turn reacts with a phosphate through a NAD dependent Glyceraldehyde 3-phosphate dehydrogenase resulting in a glyceric acid 1,3-biphosphate. This compound is desphosphorylated by a phosphoglycerate kinase resulting in a 3-phosphoglyceric acid.This compound in turn can either react with a 2,3-bisphosphoglycerate-independent phosphoglycerate mutase or a 2,3-bisphosphoglycerate-independent phosphoglycerate mutase resulting in a 2-phospho-D-glyceric acid. This compound interacts with an enolase resulting in a phosphoenolpyruvic acid and water. Phosphoenolpyruvic acid can react either through a AMP driven phosphoenoylpyruvate synthase or a ADP driven pyruvate kinase protein complex resulting in a pyruvic acid. Pyruvic acid reacts with CoA through a NAD driven pyruvate dehydrogenase complex resulting in a carbon dioxide and a Acetyl-CoA which gets incorporated into the TCA cycle pathway.

Reactions
1. Transport: Glycerol [Periplasmic Space] => Glycerol [Cytosol]; transporter: glycerol channel GlpF (glpF)
2. Glycerol + Adenosine triphosphate => Adenosine diphosphate + Hydrogen Ion + Glycerol 3-phosphate; enzyme: glycerol kinase (glpK); EC 2.7.1.30
3. Transport: Phosphate [Cytosol] + Glycerol 3-phosphate [Periplasmic Space] => Phosphate [Periplasmic Space] + Glycerol 3-phosphate [Cytosol]; transporter: Glycerol-3-phosphate transporter (glpT)
4. Glycerol 3-phosphate + Ubiquinone-1 => Dihydroxyacetone phosphate + Ubiquinol-1; enzyme: glycerol-3-phosphate dehydrogenase (aerobic) (gpsA); EC 1.1.1.94
5. menaquinone-8 + Glycerol 3-phosphate => Dihydroxyacetone phosphate + Menaquinol 8; enzyme: glycerol-3-phosphate dehydrogenase (anaerobic) (glpA, glpB, glpC); EC 1.1.5.3
6. a glycerophosphodiester + Water => Alcohol + Hydrogen Ion + Glycerol 3-phosphate; enzyme: glycerophosphoryl diester phosphodiesterase, periplasmic (glpQ), Glycerophosphoryl diester phosphodiesterase_ (ugpQ); EC 3.1.4.46
7. β-D-Glucose [Periplasmic Space] + HPr - phosphorylated [Cytosol] => β-D-Glucose 6-phosphate [Cytosol] + HPr [Cytosol]; enzyme: glucose PTS permease (ptsG, crr) in Inner Membrane; EC 2.7.1.69
8. β-D-Glucose 6-phosphate => Fructose 6-phosphate; enzyme: phosphoglucose isomerase (pgi); EC 5.3.1.9
9. Fructose 6-phosphate + Phosphate => Water + Fructose 1,6-bisphosphate; enzyme: fructose-1,6-bisphosphatase (yggF), fructose 1,6-bisphosphatase 2 (glpX), Fructose-1,6-bisphosphatase 1 (fbp), Phosphatase ybhA (ybhA); EC 3.1.3.11
10. Fructose 1,6-bisphosphate <=> Dihydroxyacetone phosphate + D-Glyceraldehyde 3-phosphate; enzyme: fructose bisphosphate aldolase (fbaA, fbaB); EC 4.1.2.13
11. D-Glyceraldehyde 3-phosphate <=> Dihydroxyacetone phosphate; enzyme: triosephosphate isomerase (tpiA); EC 5.3.1.1
12. D-Glyceraldehyde 3-phosphate + NAD + Phosphate => NADH + Hydrogen Ion + Glyceric acid 1,3-biphosphate; enzyme: Glyceraldehyde 3-phosphate dehydrogenase (gapA); EC 1.2.1.12
13. Adenosine diphosphate + Glyceric acid 1,3-biphosphate => 3-Phosphoglyceric acid + Adenosine triphosphate; enzyme: Phosphoglycerate kinase (pgk); EC 2.7.2.3
14. 3-Phosphoglyceric acid => 2-Phospho-D-glyceric acid; enzyme: phosphoglycerate mutase (gpmA)
15. 2-Phospho-D-glyceric acid => Water + Phosphoenolpyruvic acid; enzyme: enolase (eno); EC 4.2.1.11
16. 2 Hydrogen Ion + Adenosine monophosphate + Phosphoenolpyruvic acid + Phosphate => Water + Pyruvic acid + Adenosine triphosphate; enzyme: phosphoenolpyruvate synthetase (ppsA); EC 2.7.9.2
17. Coenzyme A + Pyruvic acid + NAD => NADH + Carbon dioxide + Acetyl-CoA; enzyme: Pyruvate dehydrogenase complex; EC 1.2.4.1
18. Adenosine diphosphate + Hydrogen Ion + Phosphoenolpyruvic acid => Pyruvic acid + Adenosine triphosphate; enzyme: pyruvate kinase (pykA, pykF); EC 2.7.1.40
19. 3-Phosphoglyceric acid => 2-Phospho-D-glyceric acid; enzyme: 2,3-bisphosphoglycerate-independent phosphoglycerate mutase (gpmM)
20. Fructose 6-phosphate + Adenosine triphosphate => Adenosine diphosphate + Hydrogen Ion + Fructose 1,6-bisphosphate; enzyme: 6-phosphofructokinase-1 (pfkB, pfkA)

Linked pathways
TCA Cycle (SMP0000802) via Acetyl-CoA

Proteins
Anaerobic glycerol-3-phosphate dehydrogenase subunit B (glpB, P13033); Glucose-specific phosphotransferase enzyme IIA component (crr, P69783); Pyruvate kinase I (pykF, P0AD61); PTS system glucose-specific EIICB component (ptsG, P69786); Glyceraldehyde-3-phosphate dehydrogenase A (gapA, P0A9B2); Anaerobic glycerol-3-phosphate dehydrogenase subunit C (glpC, P0A996); Fructose-1,6-bisphosphatase class 1 (fbp, P0A993); Fructose-bisphosphate aldolase class 1 (fbaB, P0A991); Fructose-1,6-bisphosphatase class 2 (glpX, P0A9C9); Anaerobic glycerol-3-phosphate dehydrogenase subunit A (glpA, P0A9C0); Glycerol-3-phosphate dehydrogenase [NAD(P)+] (gpsA, P0A6S7); Uncharacterized protein yggF (yggF, P21437); Enolase (eno, P0A6P9); Glycerol uptake facilitator protein (glpF, P0AER0); Glucose-6-phosphate isomerase (pgi, P0A6T1); Phosphocarrier protein HPr (ptsH, P0AA04); Pyruvate kinase II (pykA, P21599); Fructose-bisphosphate aldolase class 2 (fbaA, P0AB71); Phosphoglycerate kinase (pgk, P0A799); Triosephosphate isomerase (tpiA, P0A858); Glycerophosphoryl diester phosphodiesterase (glpQ, P09394); 2,3-bisphosphoglycerate-dependent phosphoglycerate mutase (gpmA, P62707); 2,3-bisphosphoglycerate-independent phosphoglycerate mutase (gpmM, P37689); 6-phosphofructokinase II (pfkB, P06999); 6-phosphofructokinase I (pfkA, P0A796); Glycerol kinase (glpK, P0A6F3); Glycerol-3-phosphate transporter (glpT, P08194); Phosphatase ybhA (ybhA, P21829); Phosphoenolpyruvate synthase (ppsA, P23538); Glycerophosphoryl diester phosphodiesterase_ (ugpQ, P10908)

Metabolites
2-Phospho-D-glyceric acid; 3-Phosphoglyceric acid; Acetyl-CoA; Adenosine diphosphate; Adenosine monophosphate; Adenosine triphosphate; Alcohol; Carbon dioxide; Coenzyme A; D-Glyceraldehyde 3-phosphate; Dihydroxyacetone phosphate; Fructose 1,6-bisphosphate; Fructose 6-phosphate; Glyceric acid 1,3-biphosphate; Glycerol; Glycerol 3-phosphate; Hydrogen Ion; Menaquinol 8; NAD; NADH; Phosphate; Phosphoenolpyruvic acid; Pyruvic acid; Ubiquinol-1; Ubiquinone-1; Water; a glycerophosphodiester; menaquinone-8; β-D-Glucose; β-D-Glucose 6-phosphate

References
PMID 3522583, PMID 8436953, PMID 9162046, PMID 3286606, PMID 12893936, PMID 340460, PMID 1851953, PMID 14511906, PMID 2549364, PMID 1593646, PMID 10986273, PMID 1400248, PMID 8346018, PMID 6327623, PMID 2843822, PMID 7610040, PMID 9278503, PMID 16738553, PMID 2546007